Candidate Homo sapiens genes, from OCR of the figure and alias matching: CD40, CD200, TNFRSF21, CHI3L1, CTSK, IL13, ARG1

Caption: The role of macrophages in cSCC. TAM can regulate cSCC pathogenesis through divergent polarization states. Classically activated M1 macrophages suppress tumor growth through anti-cancer immunity, whereas alternatively activated M2 macrophages promote tumor progression via immunosuppressive cytokines (VEGF, Arg-1, TGF-β, IL-10) (21). M2 polarization is influenced by three critical pathways: (A) Circ_TNFRSF21 enhances M2 polarization through the miR-214-3p/CHI3L1 signaling pathway (30); (B) Loss of the laminin 332 α3 chain triggers IL-13 secretion, recruiting M2 macrophages (29); (C) CD200-CD200R interactions stabilize the M2 phenotype and drive invasion by upregulating cathepsin K (Ctsk) (32)
Paper: From neglect to necessity: the role of innate immunity in cutaneous squamous cell carcinoma therapy. Yong He, et al. Front Immunol. 2025;16(NA). PMC12061915, F1
Pathway figure: Macrophages in cSCC
